Ketorolac Predicted Metabolism Pathway new (PW176078)

Organism: Homo sapiens
Category: Metabolic

Description:
Metabolites of Ketorolac are predicted with biotransformer.

Proteins:
Cytochrome P450 3A4 (CYP3A4, P08684)

Compounds and other labels in the diagram:
Ketorolac; Liver

References:
PMID 35536252